Pathway figure: Therapeutic targets for treating MDS symptoms
Paper: Understanding the Molecular Basis of Miller–Dieker Syndrome. Gowthami Mahendran, et al. Int J Mol Sci. 2025 Aug;26(15). PMC12347932, F4
Possible Homo sapiens genes, matched automatically to the figure's text: BDNF, NGF, WNT5A, EGF, FZD6, GSK3B, TSC2, TSC1, STAT3, RHEB, MTOR, NLK, CTNNB1

Caption: Potential therapeutic targets for treating MDS symptoms. The schematic summarizes the key metabolic pathways, and their associated effectors implicated in MDS. The pathways are shown with key enzymes, receptors (RTK, TRKA, cytokine receptor, FZD6), molecules involved, and their potential effects on cellular processes. Areas where drug intervention (magenta color) could inhibit (red blunt end) or enhance (green arrow) the metabolic activity to improve treatment outcomes are indicated. Figure was created using BioRender [55]
